Equation: [(1->4)-beta-D-glucosyl](n) + GDP-alpha-D-glucose = [(1->4)-beta-D-glucosyl](n+1) + GDP + H(+)
Left side:
- [(1->4)-beta-D-glucosyl](n): POLYMER:10033; formula H2O(C6H10O5)n, charge (0)(0)n; polymer of CHEBI:18246
- GDP-alpha-D-glucose [GDP-α-D-glucose(2−)]: CHEBI:62230; formula C16H23N5O16P2, charge -2; SMILES Nc1nc2c(ncn2[C@@H]2O[C@H](COP(=O)([O-])OP(=O)([O-])O[C@H]3O[C@H](CO)[C@@H](O)[C@H](O)[C@H]3O)[C@@H](O)[C@H]2O)c(=O)[nH]1
Right side:
- [(1->4)-beta-D-glucosyl](n+1): POLYMER:10034; formula H2O(C6H10O5)n+1, charge (0)(0)n+1; polymer of CHEBI:18246
- GDP [GDP(3−)]: CHEBI:58189; formula C10H12N5O11P2, charge -3; SMILES Nc1nc2c(ncn2[C@@H]2O[C@H](COP(=O)([O-])OP(=O)([O-])[O-])[C@@H](O)[C@H]2O)c(=O)[nH]1
- H(+) [hydron]: CHEBI:15378; formula H, charge 1; SMILES [H+]
Status: approved, chemically balanced.

Literature: PMID:4317490, PMID:5824571

Enzyme classification: EC 2.4.1.29, cellulose synthase (GDP-forming)
Gene Ontology function: GO:0016761 cellulose synthase (GDP-forming) activity
Cross-references: MetaCyc CELLULOSE-SYNTHASE-GDP-FORMING-RXN; KEGG R02890
Rhea entry RHEA:17797.
